Eukaryotic Cytochrome b561 (Cytb561)
Organism: Homo sapiens
Source: TCDB, family

Members (2):
CYB561, CYBRD1